margaric acid
Rattus norvegicus, Comparative Toxicogenomics Database, MeSH C013102

Effects on cell and tissue processes:
- [Acetaminophen affects cellular metabolic process] which results in increased secretion of margaric acid, in Kidney Tubules, Proximal, Epithelial Cells (PMID 33387578)
- [daidzein affects lipid metabolic process] which results in decreased abundance of margaric acid, in Plasma (PMID 39954026)
